SBML model, repository matthiaskoenig/sbmlutils: Model for S absorption in the small intestine

Model for S absorption
The content of this model has been carefully created in a manual research effort. This file has been created by Matthias König using sbmlutils. For questions contact [e-mail removed]. Copyright © 2024 Matthias König.
This work is licensed under a Creative Commons Attribution 4.0 International License.
Redistribution and use of any part of this model, with or without modification, are permitted provided that the following conditions are met:
Redistributions of this SBML file must retain the above copyright notice, this list of conditions and the following disclaimer.
Redistributions in a different form must reproduce the above copyright notice, this list of conditions and the following disclaimer in the documentation and/or other materials provided with the distribution.

Compartments: plasma (size 1) NCIT:C13356, BTO:0000131; intestine (size 1.2825) FMA:45615, BTO:0000545; intestinal lumen (inner part of intestine) (size 1.15425) FMA:14586; feces (size 1) FMA:64183, NCIT:C13234; intestinal lining (enterocytes) (size 1) ; apical membrane (intestinal membrane enterocytes) (size nan) FMA:84666, GO:0016324; basolateral membrane (intestinal membrane enterocytes) (size nan) FMA:84669, GO:0016323; stomach (size 1) FMA:7148, NCIT:C12391

Species
- S (stomach): symbol S_stomach; in stomach; initial 0; fixed; NCIT:C120264
- S (intestinal volume): symbol S_lumen; in intestinal lumen (inner part of intestine); initial 0; NCIT:C120264
- S (plasma): symbol S_ext; in plasma; initial 0; NCIT:C120264
- S (feces): symbol S_feces; in feces; initial 0; NCIT:C120264

Reactions
1. absorption S: S (intestinal volume) => S (plasma)
   rate = F_S_abs * absorption
2. excretion S (feces): S (intestinal volume) => S (feces)
   rate = (1 - F_S_abs) * absorption
3. PO application S: (nothing) => S (stomach)
   rate = Ka_application_S / 60 * PODOSE_S / Mr_S
4. dissolution S: S (stomach) => S (intestinal volume)
   rate = Ka_dis_S / 60 * POSTOMACH_S / Mr_S

Rules and equations
- absorption = SABS_k * Vgu * S_lumen
- d(PODOSE_S)/dt = (-application_S) * Mr_S
- d(POSTOMACH_S)/dt = (application_S - dissolution_S) * Mr_S

Parameters
F_S_abs (fraction absorbed S) = 1; SABS_k (rate of S absorption) = 1 1/min; PODOSE_S (oral dose S [mg]) = 0 mg; POSTOMACH_S (oral dose in stomach S [mg]) = 0 mg; Ka_application_S (Ka [1/hr] application S) = 1000 1/hr; Ka_dis_S (Ka_dis [1/hr] dissolution S) = 2 1/hr; Mr_S (Molecular weight S [g/mole]) = 100 g/mole